Biosynthesis of chartreusin in Streptomyces chartreusis

Organism: Streptomyces chartreusis (NCBI taxon 1969)
Biosynthetic class: PKS, Type II
Locus: AJ786382.1. Evidence linking the locus to the compound: Knock-out studies; Heterologous expression
Annotation: completeness complete, quality questionable, entry retired (Retired in the 2.0 release for unknown reasons).

Compounds
chartreusin: C32H32O14, 640.1792 Da; class Aromatic polyketide; SMILES CO[C@H]1[C@@H](O)[C@@H](C)O[C@H](O[C@@H]2[C@@H](O)[C@@H](O)[C@@H](C)O[C@H]2OC2=C3C4=C5C(C(=O)OC6=CC=C(C)C(C(=O)O4)=C56)=C(O)C3=CC=C2)[C@@H]1O; bioactivity: antitumor; structure evidence: Chemical derivatisation [doi:10.1002/hlca.19600430107]; database ids npatlas:NPA02015, pubchem:5281394, chemspider:4444748

References: PMID 15911378, PMID 14529449, PMID 12384604, PMID 12107551, doi:10.1002/hlca.19600430107, PMID 870180